probable gamma-glutamyltranspeptidase precursor (PA0361)

Organism: Pseudomonas aeruginosa PAO1
Location: Periplasmic
General function: glutathione metabolic process
Specific function: gamma-glutamyltransferase activity

Reactions
S-Substituted-Glutathione + Water => CPD-6262 + L-glutamate
glutathione + Amino-Acids-20 => Cysteinylglycine + 5-L-GLUTAMYL-L-AMINO-ACID

Gene Ontology
Function: gamma-glutamyltransferase activity
Process: glutathione metabolic process